Predicted human protein complexes, hu.MAP 2.0, confidence level 4 of 5 (1 is the highest)

Complex 04039: IVNS1ABP, PRPSAP2, PRPS1L1, PRPSAP1, PRPS2, PRPS1
Complex 04040: CCDC184, CEP44, CLCN3, E2F5, GGA1
Complex 04042: TMEM108, POU2F2
Complex 04043: RAP1GDS1, PLEKHB1, DIRAS2, DIRAS1, RAP1A
Complex 04044: CEP131, CEP55, BSPRY, C2CD3, NIN
Complex 04050: PRDM16, SPDEF, MECOM
Complex 04051: PTPN11, RBP1
Complex 04063: NPLOC4, PRRC1, UFD1
Complex 04064: PACSIN2, PACSIN3, PACSIN1, COBLL1, THG1L, COBL, ST13
Complex 04068: FOXP1, FOXP3, FOXP2, FOXP4
Complex 04070: SLX4IP, ERCC1, ERCC4, SLX4
Complex 04072: COL14A1, COL12A1, TIMP1, MMP9
Complex 04074: IGFBP1, IGF2
Complex 04076: NAA25, UROC1
Complex 04077: SRP19, SRP54, SRP9
Complex 04078: RPGRIP1, PDE6D, RPGR
Complex 04080: CRIP2, RAC2, RAC3, RAC1, NANS
Complex 04084: TMEM63A, MFSD10, AP3S2, RNF13
Complex 04087: POMGNT2, HENMT1, PECR
Complex 04091: L3MBTL3, SAMD1
Complex 04092: SPECIALin_UniProt_but_no_gene, SCAF11, SRSF11, LUC7L3, SREK1, RBM39, DDX46, PELP1, U2AF2, PRP4K
Complex 04093: NUDCD3, PCBD2, CFL1, CAP2, NAXD
Complex 04095: CCDC88C, MCM7
Complex 04100: ZNF286A, AKR1D1, PGM2L1, DNPEP, ATOX1
Complex 04101: HSPA12A, TMEM51
Complex 04104: TMEM79, GCNT2, MPZL3, FLOT2
Complex 04109: TP53BP2, RASSF8, FRMD6
Complex 04112: EPB41L5, BLTP3A, CHD9
Complex 04115: PPP1R15A, PLEKHA1
Complex 04118: CDKN2D, CDK6
Complex 04119: PPP1R11, ASPSCR1, UBXN2A, UBXN2B, FAM89A
Complex 04120: SLC7A6OS, ZNHIT2, TSSC4, AAR2, EAPP, GHDC, ECD
Complex 04127: ALDH8A1, CFAP298, GLRX, KLK5
Complex 04130: SMTNL2, TCTE1
Complex 04131: PRKRA, DHX16, STRBP, ILF3, ZFR2, ILF2
Complex 04133: C5orf22, SURF2, RBM14
Complex 04140: C20orf203, SLC25A11, CYP51A1, HSD17B3, POTEI
Complex 04141: KRT23, EPPK1, PLEC
Complex 04143: EIF2AK1, DELE1, FASLG
Complex 04144: TADA2A, CIBAR1, ZNF131, MBIP, DR1